EC 3.6.4.13: RNA helicase (BRENDA) (part 8 of 13)
Reaction: a nucleoside triphosphate + H2O = a nucleoside diphosphate + phosphate

Function (continued):
- physiological function (RNA helicases DDX5 and DDX17 are multitasking proteins that regulate gene expression in different biological contexts through diverse activities. The enzymes are associated with long noncoding RNAs that are key epigenetic regulators, DDX5 and DDX17 may act through modulating the activity of various ribonucleoprotein complexes that could ensure their targeting to specific chromatin loci. Potential roles of DDX5 and DDX17 in the 3D chromatin organization with impact on gene expression at the transcriptional and post-transcriptional levels. DDX5 may also contribute to cancer development by modulating various signaling pathways. Murine Ddx5 and Ddx17 are essential for the early stages of myoblast or osteoblast differentiation through their interaction with master transcription factors Myod or Runx2, respectively. In both cases, Ddx5 is recruited to Myod and Runx2 responsive promoters, and it enhances their transcriptional activity. During myogenesis, one consequence is the induced expression of myogenic microRNAs, myogenic transcription factors (Myog or Mef2c), as well as muscle specific genes. DDX17 and DDX5 are necessary for repressing the expression of a large subset of neuronal genes in undifferentiated neuroblastoma cells, in cooperation with the REST transcription factor. DDX5 and DDX17 interact and synergize with acetyltransferases CBP (CREB-binding protein) and p300 to activate transcription, such as in the context of SMAD3-mediated transcriptional activation. DDX5 and DDX17 interact with the BRG1 chromatin remodeler. In muscle cells, DDX5 and DDX17 recruit BRG1 to MYOD target genes, increasing the chromatin accessibility for the transcription machinery, which helps coactivate MYOD-dependent transcription. DDX5 may be involved in the control of DNA methylation and/or demethylation of CpG dinucleotides, as it interacts with DNA methyltransferase 3 proteins (DNMT3A and B) as well as with thymine DNA glycosylase (TDG). DDX5 is recruited to chromatin along with both DNMT3A/B and TDG proteins at the beginning of each transcription cycle of an ERalpha-responsive promoter. During myogenic differentiation of mouse C2C12 cells, both RNA helicases and steroid nuclear receptor activator RNA (SRA)coactivate the transcription factor MyoD, and the joint overexpression of SRA and Ddx5 stimulates the MyoD-induced conversion of mouse embryonic fibroblasts in skeletal muscle cells. The SRA lncRNA can act as a multimodal scaffold for several complexes, and it can be dynamically regulated by RNA helicases); Mus musculus [Giraud 2018]
- physiological function (RNA helicases DDX5 and DDX17 are multitasking proteins that regulate gene expression in different biological contexts through diverse activities. The enzymes are associated with long noncoding RNAs that are key epigenetic regulators, DDX5 and DDX17 may act through modulating the activity of various ribonucleoprotein complexes that could ensure their targeting to specific chromatin loci. Potential roles of DDX5 and DDX17 in the 3D chromatin organization with impact on gene expression at the transcriptional and post-transcriptional levels. Murine Ddx5 and Ddx17 are essential for the early stages of myoblast or osteoblast differentiation through their interaction with master transcription factors Myod or Runx2, respectively. In both cases, Ddx5 is recruited to Myod and Runx2 responsive promoters, and it enhances their transcriptional activity. During myogenesis, one consequence is the induced expression of myogenic microRNAs, myogenic transcription factors (Myog or Mef2c), as well as muscle specific genes. DDX17 and DDX5 are necessary for repressing the expression of a large subset of neuronal genes in undifferentiated neuroblastoma cells, in cooperation with the REST transcription factor. DDX5 and DDX17 interact and synergize with acetyltransferases CBP (CREB-binding protein) and p300 to activate transcription, such as in the context of SMAD3-mediated transcriptional activation. DDX5 and DDX17 interact with the BRG1 chromatin remodeler. In muscle cells, DDX5 and DDX17 recruit BRG1 to MYOD target genes, increasing the chromatin accessibility for the transcription machinery, which helps coactivate MYOD-dependent transcription. During myogenic differentiation of mouse C2C12 cells, both RNA helicases and steroid nuclear receptor activator RNA (SRA) coactivate the transcription factor MyoD, and the joint overexpression of SRA and Ddx5 stimulates the MyoD-induced conversion of mouse embryonic fibroblasts in skeletal muscle cells. The SRA lncRNA can act as a multimodal scaffold for several complexes, and it can be dynamically regulated by RNA helicases); Mus musculus [Giraud 2018]
- physiological function (RNA helicases are involved in many biologically relevant processes, not only as RNA chaperones, but also as signal transducers, scaffolds of molecular complexes, and regulatory elements. Cells require either the presence of controlled chemical environments or the assistance of specialized proteins to ensure the stabilization and proper RNA folding. RNA chaperones or RNA helicases help RNA to reach and maintain its functional conformational state. Some of these RNA helicases are chaperone-like proteins that prevent RNA to reach energy minima characterized by an incorrect conformational state during folding. Others are correctors of misfolded RNAs, able to resolve incorrect structural elements and to produce single stranded RNA); Saccharomyces cerevisiae, Neurospora crassa, Dengue virus, Yellow fever virus, Hepacivirus C, Japanese encephalitis virus, Murray Valley encephalitis virus, Kunjin virus [Leitao 2015]
- physiological function (RNA helicases are involved in many biologically relevant processes, not only as RNA chaperones, but also as signal transducers, scaffolds of molecular complexes, and regulatory elements. Cells require either the presence of controlled chemical environments or the assistance of specialized proteins to ensure the stabilization and proper RNA folding. RNA chaperones or RNA helicases help RNA to reach and maintain its functional conformational state. Some of these RNA helicases are chaperone-like proteins that prevent RNA to reach energy minima characterized by an incorrect conformational state during folding. Others are correctors of misfolded RNAs, able to resolve incorrect structural elements and to produce single stranded RNA. In higher eukaryotes, the RNA helicase family has also evolved to perform more specific tasks often comprising heterogeneous interaction partners that are tethered to specific RNA locations. RNA helicases are RNA-binding proteins able to resolve secondary and tertiary RNA structures in an active manner, in some cases coupling this enzymatic activity to the hydrolysis of ATP. RNA helicases involved in viral infections, overview); Homo sapiens [Leitao 2015]
- physiological function (RNA helicases regulate the biogenesis and homeostasis of RNA, functional significance of RNA helicases in aging, a large fraction of RNA helicases regulate the lifespan of Caenorhabditis elegans. Enzyme Hel-1 promotes longevity by specifically activating the DAF-16/forkhead box O (FOXO) transcription factor signaling pathway. HEL-1 is required for the longevity conferred by reduced insulin/insulin-like growth factor 1 signaling and is sufficient for extending lifespan. The expression of HEL-1 in the intestine and neurons contributes to longevity. HEL-1 enhances the induction of a large fraction of DAF-16 target genes); Caenorhabditis elegans [Seo 2015]
- physiological function (Upf1 is a RNA helicase essential for nonsense-mediated mRNA decay, Upf1 is an efficient ribonucleoprotein complex remodeler. Upf1, once recruited onto nonsense-mediated mRNA decay targets, can scan the entire transcript to irreversibly remodel the mRNP, facilitating its degradation by the nonsense-mediated mRNA decay machinery. The ATPase activity of Upf1 is required for the correct progression of nonsense-mediated mRNA decay, a quality-control mechanism that eliminates mRNAs containing premature translation termination codons and also regulates the expression of numerous mRNAs carrying nonsense-mediated mRNA decay target features. The enzyme is specifically recruited to specific targets by an intricate stepwise and translation-dependent pathway); Homo sapiens [Fiorini 2015]
- physiological function (analysis of a distinct mechanism of regulation of RNA helicases, wherein alternative splicing leads to subtle structural rearrangements within the protein that are critical to modulate enzyme movements and catalytic activity); Homo sapiens [Gowravaram 2018]
- physiological function (enzyme CshA is a component of the RNA degradosome and plays important roles in RNA turnover); Staphylococcus aureus [Chen 2018]
- physiological function (enzyme DeaD stimulates ExsA synthesis at the posttranscriptional level, DeaD promotes T3SS expression. ExsA is the master regulator of T3SS transcription. The Pseudomonas aeruginosa type III secretion system (T3SS) is a primary virulence factor important for phagocytic avoidance, disruption of host cell signaling, and host cell cytotoxicity. The expression, synthesis, and activity of ExsA is tightly regulated by both intrinsic and extrinsic factors. Intrinsic regulation consists of the ExsECDA partner-switching cascade, while extrinsic factors include global regulators that alter exsA transcription and/or translation. DeaD relaxes mRNA secondary structure to promote exsA translation and altering the mRNA sequence of exsA or the native exsA Shine-Dalgarno sequence relieves the requirement for DeaD in vivo. Regulatory mechanism for DeaD, overview. DeaD promotes ExsA synthesis at a posttranscriptional level by activating ExsA translation. The RNA helicase plays a critical role in promoting ExsA synthesis); Pseudomonas aeruginosa [Intile 2015]
- physiological function (enzyme RHA plays multiple roles in cellular biology, some functions requiring its activity as a helicase while others as a protein scaffold. The oncogenic transcription factor EWS-FLI1 requires RHA to enable Ewing sarcoma oncogenesis and growth, small molecule YK-4-279 disrupts this complex in cells); Homo sapiens [Erkizan 2015]
- physiological function (functions and regulation of the Brr2 RNA helicase during splicing, structure-function analysis, overview. Brr2 is transported to the nucleus independent of other U5 snRNP components and its helicase activity may have to be shut off during this phase to avoid detrimental off-target effects. Once assembled in the nucleus, mature U5 snRNP joins the U4/U6 di-snRNP to form the U4/U6-U5 trisnRNP, in which Brr2 already encounters its U4/U6 di-snRNA substrate before incorporation into the spliceosome. Brr2 requires tight regulation. Isolated Brr2 is a comparatively weak helicase and its U4/U6 di-snRNA substrate is stabilized by extensive base pairing and bound proteins, suggesting that the helicase may also depend on specific activation to efficiently unwind the U4/U6 duplex at the right time. Implications for Brr2-dependent proofreading and regulation of alternative splicing, model for putative Brr2-mediated enhancement of splicing fidelity and regulation of alternative splicing. Brr2 may be more or less prone to disrupt the tri-snRNP in a non-productive fashion, thus differentially channeling the different substrates along the splicing or discard pathways. Similarly, depending on the level of Brr2 inhibition in competing alternative splicing scenarios, the helicase may elicit spliceosome activation slowly or quickly, kinetically controlling the levels of protein isoforms produced); Homo sapiens, Saccharomyces cerevisiae [Absmeier 2016]
- physiological function (human host DDX21 RNA helicase restricts influenza A virus by binding PB1 protein and inhibiting polymerase assembly, resulting in reduced viral RNA and protein synthesis. Later during infection, the viral NS1 protein overcomes this restriction by binding to DDX21 and displacing PB1. DDX21 binds to a region of the NS1 N-terminal domain that also participates in other critical functions); Homo sapiens [Chen 2014]
- physiological function (in vitro efficiency of L1917 intron splicing is significantly enhanced in the presence of a recombinant Coxiella RNA DEAD-box helicase relative to that of controls, suggesting that this enzyme may serve as an intron RNA splice facilitator in vivo); Coxiella burnetii [Hicks 2011]
- physiological function (increased size exclusion limit2 (ISE2) is a chloroplast-localized RNA helicase that is indispensable for proper plant development. Enzyme ISE2 is required for multiple chloroplast RNA processing steps in Arabidopsis thaliana. ISE2 is required for the splicing of group II introns from chloroplast transcripts. ISE2 is required for site-specific chloroplast C-to-U RNA editing. ISE2 is required for chloroplast rRNA processing and splicing of group II introns. And ISE2 is required for accumulation of 30S and 50S ribosomal RNAs and chloroplast-encoded proteins); Arabidopsis thaliana [Bobik 2017]
- physiological function (is a part of the homeostatic machinery that regulates the switch between cellular proliferation and differentiation); Xenopus laevis [Wilson 2010]
- physiological function (p68 is necessary for cell growth and participates in the early development and maturation of some organs. Interestingly, p68 is a transcriptional coactivator of numerous oncogenic transcription factors, including nuclear factor-kappabeta (NF-kappabeta), estrogen receptor alpha (ERalpha), beta-catenin, androgen receptor, Notch transcriptional activation complex, p53 and signal transducer, and activator of transcription 3 (STAT3). Role of p68 (DDX5) in multiple dysregulated cellular processes in various cancers and its abnormal expression indicate the importance of this factor in tumor development, overview. The role of p68 in cancer is complex and depends on the cellular microenvironment and interacting factors. Translocation of p68 to the promoters of tumor-promoting factors, such as cyclin D1 and c-Myc, and their activation converts them to transcription initiator. P68 as a coactivator of AF1 induces the proliferation of breast cancer cells. p68 modulates the expression of target genes in part through interaction with long noncoding RNAs. P68 exhibits a close relation with TCF4-beta-catenin in the MCF7, MDA-MB 231, and 4T1 breast cancer cell lines. P68 is a coactivator of p53 and modulates the p53 DNA damage response in breast cancer cell line MCF-7. Various breast cancer cell lines exhibit different dependence on DDX5 expression. P68 can manage cell cycle progression in cancer cell. P68 is also involved in the development of neural or mesodermal tissues, and needed for growth regulation); Homo sapiens [Hashemi 2019]
- physiological function (phosphorylation of p68 RNA helicase at Y593 upregulates transcription of the Snail1 gene. The phosphorylated p68 activates transcription of the Snail1 gene by promoting histone deacetylase dissociation from the Snail1 promoter. p68 interacts with the nuclear remodeling and deacetylation complex MBD3:Mi-2/NuRD. The DEAD-box RNA unwindase could potentially regulate gene expression by functioning as a protein displacer to modulate proteinprotein interactions at the chromatin-remodeling complex); Homo sapiens [Carter 2010]
- physiological function (plays a critical role in the mitochondrial RNA surveillance and degradation machinery); Mus musculus [Paul 2010]
- physiological function (rRNA genes undergo chromatin changes during mouse embryonic stem cell (ESC) differentiation. The establishment of heterochromatin at rRNA genes depends on the processing of IGS-rRNA into pRNA. The RNA helicase DHX9 is a regulator of pRNA processing. DHX9 binds to rRNA genes only upon ESC differentiation and its activity guides TIP5 to rRNA genes and establishes heterochromatin. The production of mature pRNA is essential since it guides the repressor TIP5 to rRNA genes. The processing of IGS-rRNA into pRNA is impaired in embryonic stem cells (ESCs) and activated only upon differentiation. IGS-rRNA abolishes the process of guiding of repressor TIP5 to rRNA genes. The RNA helicase DHX9 associates with IGS-rRNA and TIP5. DHX9 is required for the formation of heterochromatin at rRNA genes through processing of IGS-rRNA into pRNA. DHX9 requires the association of TIP5 with mature pRNA to bind to rRNA genes); Mus musculus [Leone 2017]
- physiological function (splicing is catalysed by the spliceosome, a large and dynamic protein-RNA complex consisting of five small nuclear ribonucleoproteins (snRNPs) and, in humans, about 200 accessory proteins. DHX8 is a crucial DEAH-box RNA helicase involved in splicing and required for the release of mature mRNA from the spliceosome. The DEAH/RHA RNA helicase DHX8 is required for the release of mature mRNA from the spliceosome); Homo sapiens [Felisberto-Rodrigues 2019]
- physiological function (the DEAH-box helicase Prp43 is a key player in pre-mRNA splicing as well as the maturation of rRNAs, RNA loading mechanism of Prp43, detailed overview. Prp43 acts at the latest stage of the splicing cycle and it is required to dismantle the intron-lariat spliceosome into the excised lariat and the U2-U5-U6 snRNPs. The target substrate of Prp43 during this process is the RNA network between the U2 snRNP and the branch site of the intron. In the spliceosome, Prp43 is crosslinked exclusively to the pre-mRNA and not to any snRNAs. The opening of the tunnel by the displacement of the C-terminal domains is crucial for the helicase function of Prp43); Thermochaetoides thermophila [Tauchert 2017]
- physiological function (the Listeria RNA helicase Lmo1722 is essential for growth at low temperatures, motility, and rRNA processing and is important for ribosomal maturation, being associated mainly with the 50S subunit of the ribosome. RNA helicase Lmo1722 is required for optimal growth at low temperatures, whereas it is dispensable at 37°C. The C-terminal part of enzyme Lmo1722 is redundant for low-temperature growth, motility, 23S rRNA processing, and appropriate ribosomal maturation, but the C-terminus is important for proper guidance of Lmo1722 to the 50S subunit); Listeria monocytogenes [Netterling 2012]
- physiological function (the RNA helicase DDX3X is an essential mediator of innate antimicrobial immunity, essential contribution of a non-RLR DExD/H RNA helicase to innate immunity. Enzyme DDX3 is an interactor of the S/T kinase TBK1 which regulates the production of type I Interferons (IFN-I), contributions of DDX3X to hematopoiesis. DDX3X is critically involved in enhancing the expression of numerous antimicrobial genes. DDX3X may contribute to sex differences in immunity to pathogens and inflammatory disease. Besides its role in the regulation of the TBK1-IRF3 axis, DDX3X controls the NFkappaB signaling pathway and has a profound impact on inflammatory cytokine production. DDX3Y, either alone or together with additional Y-chromosomal genes, partially compensates for the loss of the Ddx3x gene, as homozygous female cells and mice show more severe loss-of-function phenotypes); Mus musculus [Szappanos 2018]
- physiological function (the West Nile virus RNA helicase uses the energy derived from the hydrolysis of nucleotides to separate complementary strands of RNA); West Nile virus [Despins 2010]
- physiological function (the balance between stem cell maintenance and neuronal differentiation depends on cell-fate determinants such as TRIM32. TRIM32 associates with the RNA-induced silencing complex and increases the activity of microRNAs such as Let-7a. The RNA helicase DDX6 is involved in microRNA regulation. Helicase DDX6 colocalizes with TRIM32 in neural stem cells and neurons and increases the activity of Let-7a. Enzyme DDX6 is necessary and sufficient for neuronal differentiation and it functions in cooperation with TRIM32); Mus musculus [Nicklas 2015]
- physiological function (the cold-inducible DEAD-Box RNA helicase AtRH7 regulates plant growth and development under low temperature in Arabidopsis thaliana. AtRH7 affects rRNA biogenesis and is an interactor of Arabidopsis cold shock domain protein 3 (AtCSP3), which is an RNA chaperone involved in cold adaptation. The enzyme can complement the Escherichia coli DELTAcsdA mutant, which is deficient in growth at low temperatures); Arabidopsis thaliana [Liu 2016]
- physiological function (the enzyme functions under cold stress conditions); Thermococcus kodakarensis [Shimada 2009]
- physiological function (the enzyme is under strong developmental control, and its abundance sharply peaks in the sink-source transition zone of developing maize leaves, coincident with the plastid biogenesis machinery); Zea mays [Asakura 2012]
- physiological function (the enzyme is under strong developmental control. Cross talk between the chloroplast and the nucleus is used to regulate RH3 levels. Enzyme RH3 functions in the splicing of group II introns and possibly also contributes to the assembly of the 50S ribosomal particle); Arabidopsis thaliana [Asakura 2012]
- physiological function (the enzyme plays an essential role in pre-mRNA splicing. Mutation within hBrr2p can be linked to autosomal dominant retinitis pigmentosa); Homo sapiens [Hahn 2010]
- physiological function (the enzyme plays an important role in linking beta-actin with RNA polymerase II and functions in gene transcription regulation); Homo sapiens [Tang 2009]
- physiological function (the protein plays a very important role in early organ development and maturation, function of the protein in transcriptional regulation and pre-mRNA splicing); Mus musculus [Wang 2009b]
- physiological function (through its export/transport function as a component of mRNP (mRNAs that associate with ribonuclear particles) GRTH is essential to govern the structure of the chromatoid body in spermatids and to maintain systems that may participate in mRNA storage and their processing during spermatogenesis); Mus musculus [Sato 2010]
- physiological function (translation of HIV-1 gag mRNA is reliant on the ATP-dependent helicase activity of RNA helicase A); Human immunodeficiency virus 1 [Bolinger 2010]
- physiological function (using an RNA affinity pulldown-coupled mass spectrometry approach DDX5/RNA helicase p68 is identified as an activator of tau exon 10 splicing. p68 regulates tau exon 10 splicing by interacting with the stem-loop region, destabilizing the stem structure, and facilitating U1snRNP binding to this 5' splice site); Homo sapiens [Kar 2011]

Expression:
- the gene encoding the enzyme is differentially expressed under both biotic and several abiotic stresses; Triticum aestivum [Zhang 2014]
- down-regulated (an alpha-helix that inserts between the conserved domains of the free protein negatively regulate ATPase activity); Homo sapiens [Collins 2009]
- down-regulated (expression is downregulated by high-K+ and stress); Arabidopsis thaliana [Xu 2011]
- up-regulated (5 to 10fold upregulation of enzyme AtRH3 in plastid caseinolytic protease mutants. AtRH3 up-regulation is not a direct consequence of reduced proteolysis but constitutes a compensatory response at both RH3 transcript and protein levels to impaired chloroplast biogenesis. RH3 up-regulation is nt specific for ClpPR core protease mutants but is a general result of defects in chloroplast biogenesis); Arabidopsis thaliana [Asakura 2012]
- up-regulated (GRTH gene expression is transcriptionally upregulated by human chorionic gonadotropin (hCG) via second messenger (cAMP) and androgen in Leydig cells. The expression of GRTH in testicular cells is differentially regulated by its 5' flanking sequence. The 1 kb fragment of GRTH gene (5' to the ATG codon) contains sequences for androgen regulation of its expression in Leydig cells); Mus musculus [Tsai-Morris 2010]
- up-regulated (cold-inducible RNA helicase); Thermococcus kodakarensis [Shimada 2009]
- up-regulated (crhR is constitutively expressed under light); Synechocystis sp. [Sireesha 2012]
- up-regulated (expression of AtHELPS is induced by low-K+, zeatin and cold treatments); Arabidopsis thaliana [Xu 2011]
- up-regulated (furing development, expression of Supv3L1 begins at the blastocyst stage, becomes widespread and strong in all fetal tissues and cell types, and continues during postnatal growth. Supv3L1 is an developmentally regulated gene, which continues to be expressed in all mature tissues, particularly the rapidly proliferating cells of testes, but also in the brain and sensory organs); Mus musculus [Paul 2010]
- up-regulated (overexpression promotes White Collar-1 accumulation, confirming that FRQ-interacting RNA helicase together with the circadian oscillator component FREQUENCY (FRQ) plays a role in White Collar-1 stabilization); Neurospora sp. [Shi 2010]
- up-regulated (polymerase II can interact with beta-actin, and this interaction is enhanced due to the overexpression of RNA helicase A); Homo sapiens [Tang 2009]
- up-regulated (the enzyme is more dominantly transcribed at 60°C than at 85°C and 93°C in both logarithmic and stationary phases. Tk-DeaD is detected only in logarithmic-phase cells cultivated at 60°C but hardly detected at 85°C and 93°C in both phases Tk-DeaD expression is, hence, post-transcriptionally regulated and appears under vigorous growth conditions at 60°C); Thermococcus kodakarensis [Shimada 2009]
- up-regulated (upon incubation of Synechocystis cells at low temperature, the crhR gene is transiently upregulated and the resultant CrhR protein accumulates in the cytosol); Synechocystis sp. [Sireesha 2012]

References:
[Shimada 2009] Shimada, Y.; Fukuda, W.; Akada, Y.; Ishida, M.; Nakayama, J.; Imanaka, T.; Fujiwara, S. Property of cold inducible DEAD-box RNA helicase in hyperthermophilic archaea (2009), Biochem. Biophys. Res. Commun., 389, 622-627.
[Tang 2009] Tang, W.; You, W.; Shi, F.; Qi, T.; Wang, L.; Djouder, Z.; Liu, W.; Zeng, X. RNA helicase A acts as a bridging factor linking nuclear beta-actin with RNA polymerase II (2009), Biochem. J., 420, 421-428.
[Hahn 2010] Hahn, D.; Beggs, J.D. Brr2p RNA helicase with a split personality: insights into structure and function (2010), Biochem. Soc. Trans., 38, 1105-1109.
[Sato 2010] Sato, H.; Tsai-Morris, C.H.; Dufau, M.L. Relevance of gonadotropin-regulated testicular RNA helicase (GRTH/DDX25) in the structural integrity of the chromatoid body during spermatogenesis (2010), Biochim. Biophys. Acta, 1803, 534-543.
[Wang 2009b] Wang, H.; Gao, X.; Huang, Y.; Yang, J.; Liu, Z.R. P68 RNA helicase is a nucleocytoplasmic shuttling protein (2009), Cell Res., 19, 1388-1400.
[Wilson 2010] Wilson, J.M.; Martinez-De Luna, R.I.; El Hodiri, H.M.; Smith, R.; King, M.W.; Mescher, A.L.; Neff, A.W.; Belecky-Adams, T.L. RNA helicase Ddx39 is expressed in the developing central nervous system, limb, otic vesicle, branchial arches and facial mesenchyme of Xenopus laevis (2010), Gene Expr. Patterns, 10, 44-52.
[Shi 2010] Shi, M.; Collett, M.; Loros, J.J.; Dunlap, J.C. FRQ-interacting RNA helicase mediates negative and positive feedback in the Neurospora circadian clock (2010), Genetics, 184, 351-361.
[Collins 2009] Collins, R.; Karlberg, T.; Lehtioe, L.; Schuetz, P.; van den Berg, S.; Dahlgren, L.G.; Hammarstroem, M.; Weigelt, J.; Schueler, H. The DEXD/H-box RNA helicase DDX19 is regulated by an alpha-helical switch (2009), J. Biol. Chem., 284, 10296-10300.
[Tsai-Morris 2010] Tsai-Morris, C.H.; Sheng, Y.; Gutti, R.; Li, J.; Pickel, J.; Dufau, M.L. Gonadotropin-regulated testicular RNA helicase (GRTH/DDX25) gene: cell-specific expression and transcriptional regulation by androgen in transgenic mouse testis (2010), J. Cell. Biochem., 109, 1142-1147.
[Bolinger 2010] Bolinger, C.; Sharma, A.; Singh, D.; Yu, L.; Boris-Lawrie, K. RNA helicase A modulates translation of HIV-1 and infectivity of progeny virions (2010), Nucleic Acids Res., 38, 1686-1696.
[Despins 2010] Despins, S.; Issur, M.; Bougie, I.; Bisaillon, M. Deciphering the molecular basis for nucleotide selection by the West Nile virus RNA helicase (2010), Nucleic Acids Res., 38, 5493-5506.
[Carter 2010] Carter, C.L.; Lin, C.; Liu, C.Y.; Yang, L.; Liu, Z.R. Phosphorylated p68 RNA helicase activates Snail1 transcription by promoting HDAC1 dissociation from the Snail1 promoter (2010), Oncogene, 29, 5427-5436.
[Paul 2010] Paul, E.; Kielbasinski, M.; Sedivy, J.M.; Murga-Zamalloa, C.; Khanna, H.; Klysik, J.E. Widespread expression of the Supv3L1 mitochondrial RNA helicase in the mouse (2010), Transgenic Res., 19, 691-701.
[Sireesha 2012] Sireesha, K.; Radharani, B.; Krishna, P.S.; Sreedhar, N.; Subramanyam, R.; Mohanty, P.; Prakash, J.S. RNA helicase, CrhR is indispensable for the energy redistribution and the regulation of photosystem stoichiometry at low temperature in Synechocystis sp. PCC6803 (2012), Biochim. Biophys. Acta, 1817, 1525-1536.
[Xu 2011] Xu, R.R.; Qi, S.D.; Lu, L.T.; Chen, C.T.; Wu, C.A.; Zheng, C.C. A DExD/H box RNA helicase is important for K+ deprivation responses and tolerance in Arabidopsis thaliana (2011), FEBS J., 278, 2296-2306.
[Hicks 2011] Hicks, L.D.; Warrier, I.; Raghavan, R.; Minnick, M.F. Ribozyme stability, exon skipping, and a potential role for RNA helicase in group I intron splicing by Coxiella burnetii (2011), J. Bacteriol., 193, 5292-5299.
[Kar 2011] Kar, A.; Fushimi, K.; Zhou, X.; Ray, P.; Shi, C.; Chen, X.; Liu, Z.; Chen, S.; Wu, J.Y. RNA helicase p68 (DDX5) regulates tau exon 10 splicing by modulating a stem-loop structure at the 5 splice site (2011), Mol. Cell. Biol., 31, 1812-1821.
[Chen 2014] Chen, G.; Liu, C.H.; Zhou, L.; Krug, R.M. Cellular DDX21 RNA helicase inhibits influenza A virus replication but is counteracted by the viral NS1 protein (2014), Cell Host Microbe, 15, 484-493.
[Leitao 2015] Leitao, A.L.; Costa, M.C.; Enguita, F.J. Unzippers, resolvers and sensors: a structural and functional biochemistry tale of RNA helicases (2015), Int. J. Mol. Sci., 16, 2269-2293.
[Netterling 2012] Netterling, S.; Vaitkevicius, K.; Nord, S.; Johansson, J. A Listeria monocytogenes RNA helicase essential for growth and ribosomal maturation at low temperatures uses its C terminus for appropriate interaction with the ribosome (2012), J. Bacteriol., 194, 4377-4385.
[Fiorini 2015] Fiorini, F.; Bagchi, D.; Le Hir, H.; Croquette, V. Human Upf1 is a highly processive RNA helicase and translocase with RNP remodelling activities (2015), Nat. Commun., 6, 7581.
[Erkizan 2015] Erkizan, H.V.; Schneider, J.A.; Sajwan, K.; Graham, G.T.; Griffin, B.; Chasovskikh, S.; Youbi, S.E.; Kallarakal, A.; Chruszcz, M.; Padmanabhan, R.; Casey, J.L.; Ueren, A.; Toretsky, J.A. RNA helicase A activity is inhibited by oncogenic transcription factor EWS-FLI1 (2015), Nucleic Acids Res., 43, 1069-1080.
[Nicklas 2015] Nicklas, S.; Okawa, S.; Hillje, A.L.; Gonzalez-Cano, L.; Del Sol, A.; Schwamborn, J.C. The RNA helicase DDX6 regulates cell-fate specification in neural stem cells via miRNAs (2015), Nucleic Acids Res., 43, 2638-2654.
[Zhang 2014] Zhang, X.; Zhao, X.; Feng, C.; Liu, N.; Feng, H.; Wang, X.; Mu, X.; Huang, L.; Kang, Z. The cloning and characterization of a DEAD-Box RNA helicase from stress-responsive wheat (2014), Physiol. Mol. Plant Pathol., 88, 36-42.
[Asakura 2012] Asakura, Y.; Galarneau, E.; Watkins, K.P.; Barkan, A.; van Wijk, K.J. Chloroplast RH3 DEAD box RNA helicases in maize and Arabidopsis function in splicing of specific group II introns and affect chloroplast ribosome biogenesis (2012), Plant Physiol., 159, 961-974.
[Seo 2015] Seo, M.; Seo, K.; Hwang, W.; Koo, H.J.; Hahm, J.H.; Yang, J.S.; Han, S.K.; Hwang, D.; Kim, S.; Jang, S.K.; Lee, Y.; Nam, H.G.; Lee, S.J. RNA helicase HEL-1 promotes longevity by specifically activating DAF-16/FOXO transcription factor signaling in Caenorhabditis elegans (2015), Proc. Natl. Acad. Sci. USA, 112, E4246-E4255.
[Chen 2018] Chen, X.; Wang, C.; Zhang, X.; Tian, T.; Zang, J. Crystal structures of the N-terminal domain of the Staphylococcus aureus DEAD-box RNA helicase CshA and its complex with AMP (2018), Acta Crystallogr. Sect. F, 74, 704-709 .
[Felisberto-Rodrigues 2019] Felisberto-Rodrigues, C.; Thomas, J.C.; McAndrew, C.; Le Bihan, Y.V.; Burke, R.; Workman, P.; van Montfort, R.L.M. Structural and functional characterisation of human RNA helicase DHX8 provides insights into the mechanism of RNA-stimulated ADP release (2019), Biochem. J., 476, 2521-2543 .
[Giraud 2018] Giraud, G.; Terrone, S.; Bourgeois, C.F. Functions of DEAD box RNA helicases DDX5 and DDX17 in chromatin organization and transcriptional regulation (2018), BMB Rep., 51, 613-622 .
[Absmeier 2016] Absmeier, E.; Santos, K.F.; Wahl, M.C. Functions and regulation of the Brr2 RNA helicase during splicing (2016), Cell Cycle, 15, 3362-3377 .
[Tauchert 2017] Tauchert, M.J.; Fourmann, J.B.; Luehrmann, R.; Ficner, R. Structural insights into the mechanism of the DEAH-box RNA helicase Prp43 (2017), eLife, 6, e21510 .
[Leone 2017] Leone, S.; Baer, D.; Slabber, C.F.; Dalcher, D.; Santoro, R. The RNA helicase DHX9 establishes nucleolar heterochromatin, and this activity is required for embryonic stem cell differentiation (2017), EMBO Rep., 18, 1248-1262 .
[Intile 2015] Intile, P.J.; Balzer, G.J.; Wolfgang, M.C.; Yahr, T.L. The RNA helicase DeaD stimulates ExsA translation to promote expression of the Pseudomonas aeruginosa type III secretion system (2015), J. Bacteriol., 197, 2664-2674 .
[Hashemi 2019] Hashemi, V.; Masjedi, A.; Hazhir-Karzar, B.; Tanomand, A.; Shotorbani, S.S.; Hojjat-Farsangi, M.; Ghalamfarsa, G.; Azizi, G.; Anvari, E.; Baradaran, B.; Jadidi-Niaragh, F. The role of DEAD-box RNA helicase p68 (DDX5) in the development and treatment of breast cancer (2019), J. Cell. Physiol., 234, 5478-5487 .
[Gowravaram 2018] Gowravaram, M.; Bonneau, F.; Kanaan, J.; Maciej, V.D.; Fiorini, F.; Raj, S.; Croquette, V.; Le Hir, H.; Chakrabarti, S. A conserved structural element in the RNA helicase UPF1 regulates its catalytic activity in an isoform-specific manner (2018), Nucleic Acids Res., 46, 2648-2659 .
[Bobik 2017] Bobik, K.; McCray, T.N.; Ernest, B.; Fernandez, J.C.; Howell, K.A.; Lane, T.; Staton, M.; Burch-Smith, T.M. The chloroplast RNA helicase ISE2 is required for multiple chloroplast RNA processing steps in Arabidopsis thaliana (2017), Plant J., 91, 114-131 .
[Liu 2016] Liu, Y.; Tabata, D.; Imai, R. A cold-inducible DEAD-Box RNA helicase from Arabidopsis thaliana regulates plant growth and development under low temperature (2016), PLoS ONE, 11, e0154040 .
[Szappanos 2018] Szappanos, D.; Tschismarov, R.; Perlot, T.; Westermayer, S.; Fischer, K.; Platanitis, E.; Kallinger, F.; Novatchkova, M.; Lassnig, C.; Mueller, M.; Sexl, V.; Bennett, K.L.; Foong-Sobis, M.; Penninger, J.M.; Decker, T. The RNA helicase DDX3X is an essential mediator of innate antimicrobial immunity (2018), PLoS Pathog., 14, e1007397 .